A KEGG ortholog group

Functional classification:
KEGG Orthology (KO) > Brite Hierarchies > Protein families: metabolism > Peptidases and inhibitors
Peptidases and inhibitors > Metallo peptidases > Family M1

This ortholog is arginyl aminopeptidase-like 1.
KEGG ortholog K09605
Symbol: RNPEPL1
EC: 3.4.11.-

Genes in model organisms:
Homo sapiens (human): RNPEPL1
Mus musculus (house mouse): Rnpepl1
Rattus norvegicus (rat): Rnpepl1
Danio rerio (zebrafish): rnpepl1

References:
Thompson MW et al. Arginyl aminopeptidase-like 1 (RNPEPL1) is an alternatively processed aminopeptidase with specificity for methionine, glutamine, and citrulline residues. Protein Pept Lett 16:1256-66 (2009) doi:10.2174/092986609789071199
